Source: MetaCyc pathway diagram

Processes:
1. UDP-α-D-galactose + 1D-chiro-inositol => fagopyritol A1 + H+ + UDP
   catalysed by: galactinol synthase / fagopyritol synthase (needs or is activated by Mn2+)
2. fagopyritol A1 + a galactoside => fagopyritol A2
3. fagopyritol A2 + a galactoside => fagopyritol A3

The pathway described above is: A series fagopyritols biosynthesis

Identifier: PWY-5380
